Pathway: glycerol degradation via glycerol kinase pathway
Organism: Saccharolobus islandicus (strain M.14.25 / Kamchatka #1) (Sulfolobus islandicus)

Class: Polyol metabolism

Sub-pathway: sn-glycerol 3-phosphate from glycerol
Step 1 of 1: Glycerol kinase, gene glpK (M1425_0503), UniProt C3MUZ1, EC 2.7.1.30
  glycerol + ATP = sn-glycerol 3-phosphate + ADP + H(+) [RHEA:21644]
  Evidence for the pathway: by sequence model
